# non-small cell lung adenocarcinoma

Organism: Mus musculus
Source: PhosphoSitePlus disease-associated sites

Proteins with increased modification (1):
- Mybl2 (Myb proto-oncogene like 2): T490-p increased; PMID 27212033

Proteins with other changes (1):
- Bub1b (BUB1B, mitotic checkpoint serine/threonine kinase): K243-ac mutation of site (mutated site develop cancers in mice); PMID 23878276
